Organism: Homo sapiens

Regulation collected from pathway and interaction resources:
1. E2F4 (Transcription factor E2F4) regulates transcription of [this gene product] [HTRIdb; PMID 17531812]
2. IRX1 (Iroquois-class homeodomain protein IRX-1) represses transcription of [this gene product] [GOA, SIGNOR; PMID 20440264]
3. hsa-miR-151a-5p targets the mRNA of [this gene product] [miRTarBase; PMID 37384727]
4. hsa-miR-210-3p targets the mRNA of [this gene product] [miRTarBase; PMID 18539147]
5. Binding partners, no direction known: [this gene product] [HINT, HPRD; PMID 10748068, 32855309]

Intercellular roles and location: extracellular, intracellular, ligand, receptor, secreted

Target: NPTX1
Identifier: Q15818
Protein name: Neuronal pentraxin-1